MYOZ2 (myozenin 2)
Signalling relations curated in SPIKE. Organism: Homo sapiens.

- Member of: Myo (family)
- Interacts with: ACTN1 (IP) [PMID 16713569]; EWSR1 (IP) [PMID 16189514, 16713569]; PPP3CA (IP) [PMID 16189514]; ACTN2 (IP) [PMID 16713569]; ACTN4 (IP) [PMID 16189514, 16713569]